Ortholog: prohibitin 2
KEGG ortholog K17081
Symbol: PHB2

Pathways
  Mitophagy - animal (map04137)

Functional classification
  KEGG Orthology (KO) > Brite Hierarchies > Protein families: genetic information processing > Mitochondrial biogenesis
  KEGG Orthology (KO) > Brite Hierarchies > Protein families: signaling and cellular processes > Exosome
  Mitochondrial biogenesis > Mitochondrial quality control factors > Mitochondrial dynamics > Mitochondrial movement
  Exosome > Exosomal proteins > Exosomal proteins of colorectal cancer cells

Genes in model organisms
  Homo sapiens (human): PHB2
  Mus musculus (house mouse): Phb2
  Drosophila melanogaster (fruit fly): Phb2
  Caenorhabditis elegans (nematode): phb-2
  Saccharomyces cerevisiae (budding yeast): PHB2
  Arabidopsis thaliana (thale cress): PHB2, PHB6, PHB1, PHB7
  Rattus norvegicus (rat): Phb2
  Danio rerio (zebrafish): phb2a, phb2b
  Schizosaccharomyces pombe (fission yeast): phb2
  Oryza sativa japonica (Japanese rice): 4334737, 4342874

Cross-references
  COG: COG0330

References
  Coates PJ et al. Mammalian prohibitin proteins respond to mitochondrial stress and decrease during cellular senescence. Exp Cell Res 265:262-73 (2001) doi:10.1006/excr.2001.5166
